Polysaccharide Degradation (MetaCyc pathway class)

ModelSEED biochemistry holds 191 reactions in this class.

Broader classes: Polymeric Compound Degradation; Carbohydrate Degradation; Degradation/Utilization/Assimilation

Narrower classes: Carrageenan Degradation; Cellulose Degradation; Chitin Degradation; Glycan Degradation; Glycogen Degradation; Glycosaminoglycan Degradation; N-acetylglucosamine degradation; Pectin Degradation; Rhamnogalacturonan Type I Degradation; Starch Degradation; Xylan Degradation; Xyloglucan Degradation

Pathways whose reactions all fall in this class (50):
- β-(1,4)-mannan degradation (10 reactions)
- ι-carrageenan degradation (1 reactions)
- κ-carrageenan degradation (4 reactions)
- λ-carrageenan degradation (2 reactions)
- (1,3)-β-D-xylan degradation (3 reactions)
- (1,4)-β-D-xylan degradation (2 reactions)
- agarose degradation (3 reactions)
- alginate degradation (13 reactions)
- cellulose and hemicellulose degradation (cellulolosome) (3 reactions)
- cellulose degradation I (cellulosome) (2 reactions)
- cellulose degradation II (fungi) (6 reactions)
- chitin degradation I (archaea) (9 reactions)
- chitin degradation II (Vibrio) (6 reactions)
- chitin degradation III (Serratia) (7 reactions)
- chitin derivatives degradation (9 reactions)
- chondroitin sulfate degradation (metazoa) (1 reactions)
- chondroitin sulfate degradation I (bacterial) (10 reactions)
- cyclobis-(1→6)-α-nigerosyl degradation (3 reactions)
- D-mannose degradation (1 reactions)
- dermatan sulfate degradation (metazoa) (1 reactions)
- dermatan sulfate degradation I (bacterial) (5 reactions)
- fructan degradation (5 reactions)
- gellan degradation (3 reactions)
- glucuronoarabinoxylan degradation (1 reactions)
- glycogen degradation I (10 reactions)
- glycogen degradation II (9 reactions)
- glycogen degradation III (via anhydrofructose) (5 reactions)
- heparan sulfate degradation (4 reactions)
- heparin degradation (6 reactions)
- homogalacturonan degradation (1 reactions)
- hyaluronan degradation (3 reactions)
- L-arabinan degradation (2 reactions)
- mannitol biosynthesis (1 reactions)
- N-acetylglucosamine degradation I (3 reactions)
- N-acetylglucosamine degradation II (4 reactions)
- pectin degradation I (5 reactions)
- pectin degradation II (5 reactions)
- plant arabinogalactan type II degradation (1 reactions)
- porphyran degradation (7 reactions)
- rhamnogalacturonan type I degradation I (1 reactions)
- rhamnogalacturonan type I degradation II (bacteria) (4 reactions)
- starch degradation I (2 reactions)
- starch degradation II (10 reactions)
- starch degradation III (5 reactions)
- starch degradation IV (4 reactions)
- starch degradation V (7 reactions)
- ulvan degradation (2 reactions)
- xyloglucan degradation I (endoglucanase) (1 reactions)
- xyloglucan degradation II (exoglucanase) (14 reactions)
- xyloglucan degradation III (cellobiohydrolase) (1 reactions)